Caption: The T-REx assay system. Without Dox, expression of Notch1(1704–2531) is suppressed by TetR. The addition of Dox inactivates TetR to initiate expression of Notch1(1704–2531), which is then cleaved by endogenous γ-secretase to form NICD. NICD then translocates to the nucleus and forms a heterotrimer with RBP-J and MAML that binds to a 12× RBP-J binding site to drive luciferase expression. Luciferase activity was detected as Notch signaling pathway activity. Dox: doxycycline, TetR: tetracycline repressor, Luc.: luciferase.
Paper: The Notch inhibitor cowanin accelerates nicastrin degradation. Midori A. Arai, et al. Sci Rep. 2018;8:5376. PMC5876388, F2
Pathway figure: The T-REx assay system
